Organism: Cyanothece sp. (strain PCC 7425 / ATCC 29141)

Member: Anhydro-N-acetylmuramic acid kinase, gene anmK (Cyan7425_0956), UniProt B8HX39, EC 2.7.1.170
  1,6-anhydro-N-acetyl-beta-muramate + ATP + H2O = N-acetyl-D-muramate 6-phosphate + ADP + H(+) [RHEA:24952]
  Evidence for the pathway: by sequence model

Pathway: 1,6-anhydro-N-acetylmuramate degradation (amino-sugar metabolism) in Cyanothece sp. (strain PCC 7425 / ATCC 29141).
